BioModels BIOMD0000000729: Goldbeter1996 - Cyclin Cdc2 kinase Oscillations

Organism: Eukaryota
Publication: PMID 8631387
Annotated as: GO:0000278

We consider a minimal cascade model previously proposed for the mitotic oscillator driving the embryonic cell division cycle. The model is based on a bicyclic phosphorylation-dephosphorylation cascade involving cyclin and cdc2 kinase. By constructing stability diagrams showing domains of periodic behavior as a function of the maximum rates of the kinases and phosphatases involved in the two cycles of the cascade, we investigate the role of these converter enzymes in the oscillatory mechanism. Oscillations occur when the balance of kinase and phosphatase rates in each cycle is in a range bounded by two critical values. The results suggest ways to arrest the mitotic oscillator by altering the maximum rates of the converter enzymes. These results bear on the control of cell proliferation.

Compartments: compartment (size 1)

Species
- C: initial 0; NCIT:C94967; NCIT:C17349
- M: initial 0; NCIT:C28597
- X: initial 0; NCIT:C16981

Reactions
1. Cyclin synthesis: (nothing) => C
   rate = compartment * Constant_flux__irreversible(vi)
   NCIT:C61408
2. Cyclin degradation: C => (nothing)
   modifier: X (raises the rate)
   rate = compartment * function_for_C_decay(vd, X, C, Kd)
   NCIT:C61559
3. Cyclin decay: C => (nothing)
   rate = compartment * kd * C
   NCIT:C75947
4. Cdc2 kinase activation: (nothing) => M
   rate = compartment * function_for_synthesis(V1, M, K1)
   NCIT:C64382
5. Cdc2 kinase inactivation: M => (nothing)
   rate = compartment * function_for_decay(V2, M, K2)
6. X activation: (nothing) => X
   rate = compartment * function_for_synthesis(V3, X, K3)
   NCIT:C64382
7. X inactivation: X => (nothing)
   rate = compartment * function_for_decay(V4, X, K4)

Rules and equations
- V1 = C / (Kc + C) * VM1
- V3 = M * VM3

Functions
- Constant_flux__irreversible(v) = v
- function_for_decay(k1, S, k2) = k1 * S / (k2 + S)
- function_for_synthesis(k1, P, k2) = k1 * (1 - P) / (k2 + 1 - P)
- function_for_C_decay(k1, M, S, k2) = k1 * M * S / (k2 + S)

Parameters
VM1 = 3; V2 = 1.5; VM3 = 1; V4 = 0.5; Kc = 0.5; vi = 0.05; vd = 0.25; Kd = 0.02; K1 = 0.01; K2 = 0.01; K3 = 0.01; K4 = 0.01
kd = 0.01